Reaction: H(+) (MNXM1) + Protein histidine (MNXM3704) + ATP (MNXM3) = ADP (MNXM40333) + Protein N(tau)-phospho-L-histidine (MNXM93866)
Mass and charge balanced.
Compounds:
- H(+) (MNXM1; mnx:PROTON), H, charge 1, SMILES [H+]
- Protein histidine (MNXM3704; keggC:C00615), C7H8N4O2*2, charge 0, SMILES [*]NC(=O)[C@H](CC1=CNC=N1)NC([*])=O
- ATP (MNXM3; chebi:30616), C10H12N5O13P3, charge -4, SMILES NC1=NC=NC2=C1N=CN2[C@@H]1O[C@H](COP(=O)([O-])OP(=O)([O-])OP(=O)([O-])[O-])[C@@H](O)[C@H]1O
- ADP (MNXM40333; chebi:456216), C10H12N5O10P2, charge -3, SMILES NC1=NC=NC2=C1N=CN2[C@@H]1O[C@H](COP(=O)([O-])OP(=O)([O-])[O-])[C@@H](O)[C@H]1O
- Protein N(tau)-phospho-L-histidine (MNXM93866; keggC:C04262), C7H9N4O5P*2, charge 0, SMILES [*]NC(=O)[C@H](CC1=CN(P(=O)(O)O)C=N1)NC([*])=O

The same reaction in each source database:
- KEGG: ATP + Protein histidine <=> ADP + Protein N(tau)-phospho-L-histidine
- ModelSEED: ATP + Protein histidine = ADP + H+ + Protein N-tele-phosphohistidine

Names: ATP:protein-L-histidine N(tau)-phosphotransferase; R02626; protein-histidine tele-kinase
EC numbers: 2.7.13.2 (protein-histidine tele-kinase)
Source identifiers: KEGG R02626, ModelSEED rxn06198
MetaNetX MNXR107627
